Pathway figure: miR-30 Family microRNAs Regulate Myogenic Differentiation and Provide Negative Feedback on the microRNA Pathway
Paper: miR-30 Family microRNAs Regulate Myogenic Differentiation and Provide Negative Feedback on the microRNA Pathway. Martin G. Guess, et al. PLoS One. 2015;10(2):e0118229. PMC4331529, F8
Possible Homo sapiens genes, matched automatically to the figure's text: TNRC6A, SMARCD2, SNAI2

Caption: To promote a myogenic gene program, miR-30 family miRNAs repress the expression of SNAI2 and SMARCD2, both negative regulators of myogenesis. Additionally, miR-30 family miRNAs provide negative feedback on the miRNA pathway by targeting TNRC6A, leading to derepressed miRNA targets and increased protein synthesis.
